Organism: Pseudomonas aeruginosa PAO1
Source: Abasy Atlas

Targets (1):
- PA2634, isocitrate lyase: strong evidence

Regulon: PA5438 regulon
Regulator gene: transcriptional regulator
